# TOG array regulator of axonemal microtubules protein
KEGG ortholog K24886
Symbol: TOGARAM

[Diseases]
Joubert syndrome and related disorders (H00530)

[Functional classification]
KEGG Orthology (KO) > Brite Hierarchies > Protein families: signaling and cellular processes > Cilium and associated proteins
Cilium and associated proteins > Primary cilia and associated proteins > Other primary cilia associated proteins

[Genes in model organisms]
Homo sapiens (human): TOGARAM2, TOGARAM1
Mus musculus (house mouse): Togaram2, Togaram1
Drosophila melanogaster (fruit fly): CG42399
Caenorhabditis elegans (nematode): che-12
Rattus norvegicus (rat): Togaram2, Togaram1
Danio rerio (zebrafish): togaram1

[References]
Nakajima D et al. Construction of expression-ready cDNA clones for KIAA genes: manual curation of 330 KIAA cDNA clones. DNA Res 9:99-106 (2002) doi:10.1093/dnares/9.3.99
Das A et al. Crescerin uses a TOG domain array to regulate microtubules in the primary cilium. Mol Biol Cell 26:4248-64 (2015) doi:10.1091/mbc.E15-08-0603
